Target: NFX1
Organism: Homo sapiens
Identifier: Q12986
Protein name: Transcriptional repressor NF-X1

Regulation collected from pathway and interaction resources:
BIRC6+RPS27A complex activates NFX1 [SIGNOR; PMID 34199813]
BIRC6+UBA52 complex activates NFX1 [SIGNOR; PMID 34199813]
BIRC6+UBB complex activates NFX1 [SIGNOR; PMID 34199813]
BIRC6+UBC complex activates NFX1 [SIGNOR; PMID 34199813]
PABPC1 (Polyadenylate-binding protein 1) activates NFX1 [ELM, LMPID, SIGNOR; PMID 17267499]
PABPC4 (Polyadenylate-binding protein 4) activates NFX1 [ELM, LMPID, SIGNOR; PMID 17267499]
RPS27A+UBE2A complex activates NFX1 [SIGNOR; PMID 34199813]
RPS27A+UBE2B complex activates NFX1 [SIGNOR; PMID 34199813]
RPS27A+UBE2C complex activates NFX1 [SIGNOR; PMID 34199813]
RPS27A+UBE2D1 complex activates NFX1 [SIGNOR; PMID 34199813]
RPS27A+UBE2D2 complex activates NFX1 [SIGNOR; PMID 34199813]
RPS27A+UBE2D3 complex activates NFX1 [SIGNOR; PMID 34199813]
RPS27A+UBE2D4 complex activates NFX1 [SIGNOR; PMID 34199813]
RPS27A+UBE2E1 complex activates NFX1 [SIGNOR; PMID 34199813]
RPS27A+UBE2E2 complex activates NFX1 [SIGNOR; PMID 34199813]
RPS27A+UBE2E3 complex activates NFX1 [SIGNOR; PMID 34199813]
RPS27A+UBE2G1 complex activates NFX1 [SIGNOR; PMID 34199813]
RPS27A+UBE2G2 complex activates NFX1 [SIGNOR; PMID 34199813]
RPS27A+UBE2H complex activates NFX1 [SIGNOR; PMID 34199813]
RPS27A+UBE2I complex activates NFX1 [SIGNOR; PMID 34199813]
RPS27A+UBE2J1 complex activates NFX1 [SIGNOR; PMID 34199813]
RPS27A+UBE2J2 complex activates NFX1 [SIGNOR; PMID 34199813]
RPS27A+UBE2K complex activates NFX1 [SIGNOR; PMID 34199813]
RPS27A+UBE2L3 complex activates NFX1 [SIGNOR; PMID 34199813]
RPS27A+UBE2L5 complex activates NFX1 [SIGNOR; PMID 34199813]
RPS27A+UBE2L6 complex activates NFX1 [SIGNOR; PMID 34199813]
RPS27A+UBE2M complex activates NFX1 [SIGNOR; PMID 34199813]
RPS27A+UBE2N complex activates NFX1 [SIGNOR; PMID 34199813]
RPS27A+UBE2NL complex activates NFX1 [SIGNOR; PMID 34199813]
RPS27A+UBE2Q1 complex activates NFX1 [SIGNOR; PMID 34199813]
RPS27A+UBE2Q2 complex activates NFX1 [SIGNOR; PMID 34199813]
RPS27A+UBE2R2 complex activates NFX1 [SIGNOR; PMID 34199813]
RPS27A+UBE2S complex activates NFX1 [SIGNOR; PMID 34199813]
RPS27A+UBE2T complex activates NFX1 [SIGNOR; PMID 34199813]
RPS27A+UBE2U complex activates NFX1 [SIGNOR; PMID 34199813]
RPS27A+UBE2V1 complex activates NFX1 [SIGNOR; PMID 34199813]
RPS27A+UBE2V2 complex activates NFX1 [SIGNOR; PMID 34199813]
RPS27A+UBE2W complex activates NFX1 [SIGNOR; PMID 34199813]
RPS27A+UBE2Z complex activates NFX1 [SIGNOR; PMID 34199813]
UBA52+UBE2A complex activates NFX1 [SIGNOR; PMID 34199813]
UBA52+UBE2B complex activates NFX1 [SIGNOR; PMID 34199813]
UBA52+UBE2C complex activates NFX1 [SIGNOR; PMID 34199813]
UBA52+UBE2D1 complex activates NFX1 [SIGNOR; PMID 34199813]
UBA52+UBE2D2 complex activates NFX1 [SIGNOR; PMID 34199813]
UBA52+UBE2D3 complex activates NFX1 [SIGNOR; PMID 34199813]
UBA52+UBE2D4 complex activates NFX1 [SIGNOR; PMID 34199813]
UBA52+UBE2E1 complex activates NFX1 [SIGNOR; PMID 34199813]
UBA52+UBE2E2 complex activates NFX1 [SIGNOR; PMID 34199813]
UBA52+UBE2E3 complex activates NFX1 [SIGNOR; PMID 34199813]
UBA52+UBE2G1 complex activates NFX1 [SIGNOR; PMID 34199813]
UBA52+UBE2G2 complex activates NFX1 [SIGNOR; PMID 34199813]
UBA52+UBE2H complex activates NFX1 [SIGNOR; PMID 34199813]
UBA52+UBE2I complex activates NFX1 [SIGNOR; PMID 34199813]
UBA52+UBE2J1 complex activates NFX1 [SIGNOR; PMID 34199813]
UBA52+UBE2J2 complex activates NFX1 [SIGNOR; PMID 34199813]
UBA52+UBE2K complex activates NFX1 [SIGNOR; PMID 34199813]
UBA52+UBE2L3 complex activates NFX1 [SIGNOR; PMID 34199813]
UBA52+UBE2L5 complex activates NFX1 [SIGNOR; PMID 34199813]
UBA52+UBE2L6 complex activates NFX1 [SIGNOR; PMID 34199813]
UBA52+UBE2M complex activates NFX1 [SIGNOR; PMID 34199813]
UBA52+UBE2N complex activates NFX1 [SIGNOR; PMID 34199813]
UBA52+UBE2NL complex activates NFX1 [SIGNOR; PMID 34199813]
UBA52+UBE2Q1 complex activates NFX1 [SIGNOR; PMID 34199813]
UBA52+UBE2Q2 complex activates NFX1 [SIGNOR; PMID 34199813]
UBA52+UBE2R2 complex activates NFX1 [SIGNOR; PMID 34199813]
UBA52+UBE2S complex activates NFX1 [SIGNOR; PMID 34199813]
UBA52+UBE2T complex activates NFX1 [SIGNOR; PMID 34199813]
UBA52+UBE2U complex activates NFX1 [SIGNOR; PMID 34199813]
UBA52+UBE2V1 complex activates NFX1 [SIGNOR; PMID 34199813]
UBA52+UBE2V2 complex activates NFX1 [SIGNOR; PMID 34199813]
UBA52+UBE2W complex activates NFX1 [SIGNOR; PMID 34199813]
UBA52+UBE2Z complex activates NFX1 [SIGNOR; PMID 34199813]
UBB+UBE2A complex activates NFX1 [SIGNOR; PMID 34199813]
UBB+UBE2B complex activates NFX1 [SIGNOR; PMID 34199813]
UBB+UBE2C complex activates NFX1 [SIGNOR; PMID 34199813]
UBB+UBE2D1 complex activates NFX1 [SIGNOR; PMID 34199813]
UBB+UBE2D2 complex activates NFX1 [SIGNOR; PMID 34199813]
UBB+UBE2D3 complex activates NFX1 [SIGNOR; PMID 34199813]
UBB+UBE2D4 complex activates NFX1 [SIGNOR; PMID 34199813]
UBB+UBE2E1 complex activates NFX1 [SIGNOR; PMID 34199813]
UBB+UBE2E2 complex activates NFX1 [SIGNOR; PMID 34199813]
UBB+UBE2E3 complex activates NFX1 [SIGNOR; PMID 34199813]
UBB+UBE2G1 complex activates NFX1 [SIGNOR; PMID 34199813]
UBB+UBE2G2 complex activates NFX1 [SIGNOR; PMID 34199813]
UBB+UBE2H complex activates NFX1 [SIGNOR; PMID 34199813]
UBB+UBE2I complex activates NFX1 [SIGNOR; PMID 34199813]
UBB+UBE2J1 complex activates NFX1 [SIGNOR; PMID 34199813]
UBB+UBE2J2 complex activates NFX1 [SIGNOR; PMID 34199813]
UBB+UBE2K complex activates NFX1 [SIGNOR; PMID 34199813]
UBB+UBE2L3 complex activates NFX1 [SIGNOR; PMID 34199813]
UBB+UBE2L5 complex activates NFX1 [SIGNOR; PMID 34199813]
UBB+UBE2L6 complex activates NFX1 [SIGNOR; PMID 34199813]
UBB+UBE2M complex activates NFX1 [SIGNOR; PMID 34199813]
UBB+UBE2N complex activates NFX1 [SIGNOR; PMID 34199813]
UBB+UBE2NL complex activates NFX1 [SIGNOR; PMID 34199813]
UBB+UBE2Q1 complex activates NFX1 [SIGNOR; PMID 34199813]
UBB+UBE2Q2 complex activates NFX1 [SIGNOR; PMID 34199813]
UBB+UBE2R2 complex activates NFX1 [SIGNOR; PMID 34199813]
UBB+UBE2S complex activates NFX1 [SIGNOR; PMID 34199813]
UBB+UBE2T complex activates NFX1 [SIGNOR; PMID 34199813]
UBB+UBE2U complex activates NFX1 [SIGNOR; PMID 34199813]
UBB+UBE2V1 complex activates NFX1 [SIGNOR; PMID 34199813]
UBB+UBE2V2 complex activates NFX1 [SIGNOR; PMID 34199813]
UBB+UBE2W complex activates NFX1 [SIGNOR; PMID 34199813]
UBB+UBE2Z complex activates NFX1 [SIGNOR; PMID 34199813]
UBC+UBE2A complex activates NFX1 [SIGNOR; PMID 34199813]
UBC+UBE2B complex activates NFX1 [SIGNOR; PMID 34199813]
UBC+UBE2C complex activates NFX1 [SIGNOR; PMID 34199813]
UBC+UBE2D1 complex activates NFX1 [SIGNOR; PMID 34199813]
UBC+UBE2D2 complex activates NFX1 [SIGNOR; PMID 34199813]
UBC+UBE2D3 complex activates NFX1 [SIGNOR; PMID 34199813]
UBC+UBE2D4 complex activates NFX1 [SIGNOR; PMID 34199813]
UBC+UBE2E1 complex activates NFX1 [SIGNOR; PMID 34199813]
UBC+UBE2E2 complex activates NFX1 [SIGNOR; PMID 34199813]
UBC+UBE2E3 complex activates NFX1 [SIGNOR; PMID 34199813]
UBC+UBE2G1 complex activates NFX1 [SIGNOR; PMID 34199813]
UBC+UBE2G2 complex activates NFX1 [SIGNOR; PMID 34199813]
UBC+UBE2H complex activates NFX1 [SIGNOR; PMID 34199813]
UBC+UBE2I complex activates NFX1 [SIGNOR; PMID 34199813]
UBC+UBE2J1 complex activates NFX1 [SIGNOR; PMID 34199813]
UBC+UBE2J2 complex activates NFX1 [SIGNOR; PMID 34199813]
UBC+UBE2K complex activates NFX1 [SIGNOR; PMID 34199813]
UBC+UBE2L3 complex activates NFX1 [SIGNOR; PMID 34199813]
UBC+UBE2L5 complex activates NFX1 [SIGNOR; PMID 34199813]
UBC+UBE2L6 complex activates NFX1 [SIGNOR; PMID 34199813]
UBC+UBE2M complex activates NFX1 [SIGNOR; PMID 34199813]
UBC+UBE2N complex activates NFX1 [SIGNOR; PMID 34199813]
UBC+UBE2NL complex activates NFX1 [SIGNOR; PMID 34199813]
UBC+UBE2Q1 complex activates NFX1 [SIGNOR; PMID 34199813]
UBC+UBE2Q2 complex activates NFX1 [SIGNOR; PMID 34199813]
UBC+UBE2R2 complex activates NFX1 [SIGNOR; PMID 34199813]
UBC+UBE2S complex activates NFX1 [SIGNOR; PMID 34199813]
UBC+UBE2T complex activates NFX1 [SIGNOR; PMID 34199813]
UBC+UBE2U complex activates NFX1 [SIGNOR; PMID 34199813]
UBC+UBE2V1 complex activates NFX1 [SIGNOR; PMID 34199813]
UBC+UBE2V2 complex activates NFX1 [SIGNOR; PMID 34199813]
UBC+UBE2W complex activates NFX1 [SIGNOR; PMID 34199813]
UBC+UBE2Z complex activates NFX1 [SIGNOR; PMID 34199813]
AR (Androgen receptor) regulates transcription of NFX1 [HTRIdb; PMID 20610535]

Intercellular roles and location: intracellular